(9Z)-octadecenoyl-CoA + AH2 + O2 = (9Z,12Z)-octadecadienoyl-CoA + A + 2 H2O
Rhea reaction RHEA:36863

Left side:
- (9Z)-octadecenoyl-CoA [oleoyl-CoA(4−)]: CHEBI:57387; formula C39H64N7O17P3S, charge -4; SMILES CCCCCCCC/C=C\CCCCCCCC(=O)SCCNC(=O)CCNC(=O)[C@H](O)C(C)(C)COP(=O)([O-])OP(=O)([O-])OC[C@H]1O[C@@H](n2cnc3c(N)ncnc32)[C@H](O)[C@@H]1OP(=O)([O-])[O-]
- AH2 [hydrogen donor]: CHEBI:17499; formula H2R, charge 0; SMILES [H]*[H]
- O2 [dioxygen]: CHEBI:15379; formula O2, charge 0; SMILES O=O
Right side:
- (9Z,12Z)-octadecadienoyl-CoA [linoleoyl-CoA(4−)]: CHEBI:57383; formula C39H62N7O17P3S, charge -4; SMILES CCCCC/C=C\C/C=C\CCCCCCCC(=O)SCCNC(=O)CCNC(=O)[C@H](O)C(C)(C)COP(=O)([O-])OP(=O)([O-])OC[C@H]1O[C@@H](n2cnc3c(N)ncnc32)[C@H](O)[C@@H]1OP(=O)([O-])[O-]
- A [hydrogen acceptor]: CHEBI:13193; formula R, charge 0; SMILES *
- 2 x H2O [water]: CHEBI:15377; formula H2O, charge 0; SMILES O
Reaction SMILES (left to right): CCCCCCCC/C=C\CCCCCCCC(=O)SCCNC(=O)CCNC(=O)[C@H](O)C(C)(C)COP(=O)([O-])OP(=O)([O-])OC[C@H]1O[C@@H](N2C=NC3=C2N=CN=C3N)[C@H](O)[C@@H]1OP(=O)([O-])[O-].[H]*[H].O=O>>CCCCC/C=C\C/C=C\CCCCCCCC(=O)SCCNC(=O)CCNC(=O)[C@H](O)C(C)(C)COP(=O)([O-])OP(=O)([O-])OC[C@H]1O[C@@H](N2C=NC3=C2N=CN=C3N)[C@H](O)[C@@H]1OP(=O)([O-])[O-].*.[H]O[H].[H]O[H]
Status: approved, chemically balanced.
General form of 1 reaction(s):
- (9Z)-octadecenoyl-CoA + 2 Fe(II)-[cytochrome b5] + O2 + 2 H(+) = (9Z,12Z)-octadecadienoyl-CoA + 2 Fe(III)-[cytochrome b5] + 2 H2O (RHEA:25856)

Enzymes curated in Swiss-Prot (1 proteins, 1 organisms):
- Arabidopsis thaliana (Mouse-ear cress): FAD2, Delta(12)-fatty-acid desaturase (P46313; physiological direction left-to-right; experimental; PMID:22041902)

Literature: PMID:22041902, PMID:10775428, PMID:11972048
